Transport systems of one family in the Transporter Classification Database (Porters (uniporters, symporters, antiporters)).

The riboflavin (Km = 40μM) transporter, RFT1, SLC52A1, of 448 aas and 11 TMSs in a 6 + 5 TMS arrangement (Yonezawa et al. 2008). The C-terminal 150 aas are 92% identical to porcine endogenous retrovirus A receptor 2 (PERV-A receptor 2) and 57% identical to the G-protein-coupled receptor 172A (XP_001519123).RFT1 is also a viral receptor, and the putative structural and functional properties of the GHBh1 receptor have been summarized (Wolf et al. 2023). Vitamin B2/riboflavin transporters play key roles in biochemical oxidation-reduction reactions of carbohydrate, lipid, and amino acid metabolism (Yonezawa et al. 2008, Yao et al. 2010). It may function as a cell receptor for retroviral envelopes similar to the porcine endogenous retrovirus (PERV-A) (Ericsson et al. 2003). The SLC52 family includes RFVT1-3, mutations in which are associated with two diseases, MADD and the Brown-Vialetto-Van Laere syndrome (Ben Mariem et al. 2023). Structure-function relationships have been reported (Ben Mariem et al. 2023).
Example: RFT1 of Homo sapiens (B5MEV1) [Animals]
Substrates: riboflavin
Protein: SLC52A1 (B5MEV1) - Solute carrier family 52, riboflavin transporter, member 1 - Homo sapiens (Human) - 11 TMS - Cell outer membrane / Peripheral membrane protein
PMIDs: 18632736, 11181995

Solute carrier family 52, riboflavin transporter, member 3 (Riboflavin transporter 2) (hRFVT2, RFVT3). Riboflavin transporter deficiency (RTD) is a rare neurological condition that encompasses the Brown-Vialetto-Van Laere and Fazio-Londe syndromes. Since the discovery of pathogenic mutations in the SLC52A2 and SLC52A3 genes that encode human riboflavin transporters RFVT2 and RFVT3, treatment with high doses of riboflavin have proven to be helpful treatments. Patients exhibit a deteriorating progression of peripheral and cranial neuropathy that causes muscle weakness, vision loss, deafness, sensory ataxia, and respiratory compromise which when left untreated can be fatal (O'Callaghan et al. 2019). Intestinal RFVT3 interacts with TMEM237 (TC# 8.A.121), and this interaction has physiological/biological significance; it seems to be an inducer of RFVT3 synthesis (Sabui et al. 2019). Fluoride induces immunotoxicity by regulating riboflavin transport and metabolism partly through IL-17A in the spleen (Qiao et al. 2024).
Example: SLC52A3 of Homo sapiens [Animals]
Substrates: riboflavin
Protein: SLC52A3 (Q9NQ40) - Solute carrier family 52, riboflavin transporter, member 3 - Homo sapiens (Human) - 11 TMS - Cell membrane / Multi-pass membrane protein
PMIDs: 14702039, 11780052, 15489334, 19122205, 20463145, 21110228, 20206331

Solute carrier family 52, riboflavin transporter, member 2 (Porcine endogenous retrovirus A receptor 1) (PERV-A receptor 1) (Protein GPR172A) (Riboflavin transporter 2) (hRFVT2) (Yonezawa and Inui 2013). Riboflavin transporter deficiency (RTD) is a rare neurological condition that encompasses the Brown-Vialetto-Van Laere and Fazio-Londe syndromes since the discovery of pathogenic mutations in the SLC52A2 and SLC52A3 genes that encode human riboflavin transporters RFVT2 and RFVT3. Patients exhibit a deteriorating progression of peripheral and cranial neuropathy that causes muscle weakness, vision loss, deafness, sensory ataxia, and respiratory compromise which when left untreated can be fatal (O'Callaghan et al. 2019).
Example: SLC52A2 (RFVT2) of Homo sapiens [Animals]
Substrates: riboflavin
Protein: SLC52A2 (Q9HAB3) - Solute carrier family 52, riboflavin transporter, member 2 - Homo sapiens (Human) - 11 TMS - Cell membrane / Multi-pass membrane protein
PMIDs: 12740431, 20463145, 14702039, 16421571, 15489334, 19307586

Uncharacterized protein of 701 aas and 11 TMSs.
Example: UP of Vitrella brassicaformis
Protein: CEL99167 - CEL99167.1 unnamed protein product - Vitrella brassicaformis CCMP3155 - 11 TMS

Uncharacterized protein of 561 aas and 11 TMSs.
Example: UP of Naegleria gruberi (Amoeba)
Protein: NAEGRDRAFT_73938 (D2VY17) - Predicted protein - Naegleria gruberi (Amoeba) - 11 TMS

The entry described above is The Eukaryotic Riboflavin Transporter (E-RFT) Family (TC 2.A.125).